Organism: Homo sapiens
Category: Metabolite Pathway / Drug Action

Summary:
Olopatadine is a histamine H1 antagonist used to treat allergic conjunctivitis and rhinitis. H1-antihistamines interfere with the agonist action of histamine at the H1 receptor and are administered to attenuate inflammatory process in order to treat conditions such as allergic rhinitis, allergic conjunctivitis, and urticaria. H1-antihistamines act on H1 receptors in T-cells to inhibit the immune response, in blood vessels to constrict dilated blood vessels, and in smooth muscles of lungs and intestines to relax those muscles. H1-antihistamines interfere with the agonist action of histamine at the H1 receptor and are administered to attenuate inflammatory process in order to treat conditions such as allergic rhinitis, allergic conjunctivitis, and urticaria. H1-antihistamines act on H1 receptors in T-cells to inhibit the immune response, in blood vessels to constrict dilated blood vessels, and in smooth muscles of lungs and intestines to relax those muscles. Allergies causes blood vessel dilation which causes swelling (edema) and fluid leakage. Olopatadine also inhibits the H1 histamine receptor on bronchiole smooth muscle myocytes. This normally activates the Gq signalling cascade which activates phospholipase C which catalyzes the production of Inositol 1,4,5-trisphosphate (IP3) and Diacylglycerol (DAG). Because of the inhibition, IP3 doesn't activate the release of calcium from the sarcoplasmic reticulum, and DAG doesn't activate the release of calcium into the cytosol of the endothelial cell. This causes a low concentration of calcium in the cytosol, and it, therefore, cannot bind to calmodulin.Calcium bound calmodulin is required for the activation of myosin light chain kinase. This prevents the phosphorylation of myosin light chain 3, causing an accumulation of myosin light chain 3. This causes muscle relaxation, opening up the bronchioles in the lungs, making breathing easier.

Proteins:
Protein kinase C alpha type (PRKCA, P17252); Myosin light chain kinase, smooth muscle (MYLK, Q15746); Histamine H1 receptor (HRH1, P35367); Voltage-dependent P/Q-type calcium channel subunit alpha-1A (CACNA1A, O00555); Voltage-dependent L-type calcium channel subunit beta-1 (CACNB1, Q02641); Voltage-dependent calcium channel subunit alpha-2/delta-2 (CACNA2D2, Q9NY47); Inositol 1,4,5-trisphosphate receptor type 1 (ITPR1, Q14643); Myosin light chain 3 (MYL3, P08590); Calmodulin-1 (CALM1, P0DP23); Phospholipase; Calmodulin; Kinase

Genes in the diagram:
GNAQ, PLCB1, PPP1CB

Compounds and other labels in the diagram:
Calcium; diacylglycerol; Histamine; Inhibition; Inositol 1,4,5-trisphosphate; Magnesium; Manganese; Olopatadine; Phosphatidylinositol 4,5-bisphosphate; Protein

References:
PMID 29126136, PMID 17139284, PMID 17016423, PMID 6387510, PMID 6385987, PMID 7925473, PMID 12508121, PMID 3417683, PMID 3357795, PMID 2789520, PMID 11118617, PMID 10760467, PMID 9628581, PMID 10198165

Pathway: Olopatadine H1 Antihistamine Smooth Muscle Relaxation Action Pathway (SMP0174943)